MNXR176775: RXN-3241.c

Reaction: 2-oxindole-3-acetate (MNXM1363657) = a 2-oxindole-3-acetyl-hexose (MNXM726983)
Not balanced or not checked.

The same reaction in each source database:
- ModelSEED rxn23847 (RXN-3241.c): 2-indolinone-3-acetate = 2-OXINDOLE-3-ACETYL-HEXOSE
